Reaction: (2R)-2,3-dihydroxy-3-methylbutanoate:NAD+ oxidoreductase (isomerizing)
KEGG reaction R10916

[Equation]
(R)-2,3-Dihydroxy-3-methylbutanoate + NAD+ <=> (S)-2-Acetolactate + NADH + H+

[Compounds]
- NAD+ (C00003, C21H28N7O14P2)
- NADH (C00004, C21H29N7O14P2)
- H+ (C00080, H)
- (R)-2,3-Dihydroxy-3-methylbutanoate (C04272, C5H10O4)
- (S)-2-Acetolactate (C06010, C5H8O4)

[Substrate-product pairs]
- NAD+ / NADH (RC00001)
- (R)-2,3-Dihydroxy-3-methylbutanoate / (S)-2-Acetolactate (RC00836)

[Enzymes]
- ketol-acid reductoisomerase (NAD+) (EC 1.1.1.382)
- ketol-acid reductoisomerase [NAD(P)+] (EC 1.1.1.383)

[Comment]
- NADP+ (see R04439)

[Cross-references]
- RHEA: 30630
